lampranthin biosynthesis (MetaCyc pathway)

2 reactions in ModelSEED biochemistry, ordered through shared intermediates.

1. Betanin + 1-O-coumaroyl-beta-D-glucose <=> D-Glucose + lampranthin I
  1-O-p-coumaroyl glucose:p-coumaroyl transferase, rxn42939; dG'0 -1.7 +/- 0.4 kcal/mol (eQuilibrator)
2. Betanin + 1-Feruloyl-D-glucose <=> D-Glucose + lampranthin II
  1-O-feruloyl beta-glucose:betanin O-feruloyl transferase, rxn46017; dG'0 -1.7 +/- 0.4 kcal/mol (eQuilibrator)

Classes: Alkaloid Biosynthesis; Nitrogen-Containing Secondary Compound Biosynthesis; Secondary Metabolite Biosynthesis